Illustration representing the interaction of several pathogens with the intestinal epithelium and resident immune cells, and their contribution to the development of post-infectious-irritable bowel syndrome
Post-infectious irritable bowel syndrome: Mechanistic insights into chronic disturbances following enteric infection. Jennifer K Beatty, et al. World J Gastroenterol. 2014 Apr 14;20(14):3976-3985. PMC3983453, F1

Illustration representing the interaction of several pathogens with the intestinal epithelium and resident immune cells, and their contribution to the development of post-infectious-irritable bowel syndrome. A: Giardia duodenalis disrupts tight junctional proteins in the epithelium, in addition to resulting in a decrease in 5-HT-producing enterochromaffin cells; B: Salmonella enterica serovar Typhimurium invades enterocytes and makes its way to resident macrophages, where upon being phagocytosed it causes interleukin (IL)-18 release, which further stimulates interferon (IFN)-γ release from nearby immune cells, i.e., lamina propria dendritic cells, and macrophage pyroptosis. This pathogen is also able to disrupt the resident microbiota; C: Campylobacter jejuni causes disruptions in TLR9 signaling to make epithelial cells more susceptible (would sensitive apply here instead of susceptible) even to mild pro-inflammatory cytokines. It also activates the NF-κB pathway to result in an IL-1β and IL-8 release. C. jejuni has also been shown, particularly in cases of post infectious (Pi)-IBS, to cause a reduction of resident CD68+ macrophages; D: Shigella flexneri crosses the epithelium through the M cell and is taken up resident macrophages, where it causes IL-1β and IL-18 release, and pyroptosis in these macrophages. S. flexneri has also been associated with increased number of mast cells, secretions of which MCT can activate the enteric nervous system; E: EPEC results in TNF-α, IFN-γ, and IL-1β release via NF-κB and ERK-1/2 activation. Both EPEC and EHEC result in MLCK-dependent tight junctional disruption. Intriguingly, G. duodenalis (A) and C. jejuni (C) have been implicated in the modification of the intestinal microbiota; however, the effects of this modification remain unclear[]. A variety of combinations of these factors may contribute to the pathogenesis of PI-IBS. MCT: Mass cell tryptase.

Text mining of the figure suggests these Homo sapiens genes: DCLK1, ADGRL1, CLU, AKR1C4, GZMB, POLR3K, MAPK3, MAPK1, MYLK, MYLK2, MYLK3, TNF, IL18, SPACA9, SPG21, NLRC4, CXCL8, IL16
